Pathway figure: Target senescent cells by senolytic and senomorphic therapies in CRC
Paper: Cellular senescence in colorectal cancer: its occurrence, effect and therapy. Yabing Liang, et al. Front Oncol. 2025;15(NA). PMC12394479, F3
Possible Homo sapiens genes, matched automatically to the figure's text: CGN, MTOR, BAX, B2M

Caption: Target senescent cells by senolytic and senomorphic therapies in CRC. After senescence caused by cancer therapies as the first punch, senescent characteristic can be used to eliminate tumor cells by senolytic and senomorphic therapies. Anti-apoptotic Bcl-2 family proteins are up-regulated in senescent cells, and endogenous apoptosis can be induced by BCL-2 family inhibitors. Quercetin and Fisetin interfered with the anti-apoptotic protein BCL-xL by inhibiting upstream pathways including Pl3K. HSP90 inhibitors promote apoptosis in senescent cells by disrupting the interaction between HSP90 and AKT. Senescent cells show changes in surface membrane protein expression. Cytotoxic compounds are delivered by monoclonal antibody-drug complexes that recognize and bind to a specific antigen of the surfaceome of senescent cells to kill senescent cells. The mTOR inhibitors, Rapamycin and AZD8055, through disrupt the mTOR signaling pathway to attenuate NF-κB activity at the translational level and inhibit pro-inflammatory SASP factors. The inhibitory effect of metformin on senescent cells is partly mediated by the activation of AMPK signaling to inhibit mTOR activation and the inhibition of NF-κB
